Pathway figure: Mechanistic illustration of mitophagy through ubiquitin-independent pathways
Paper: Therapeutic Promise of Mitophagy in Cancer: Advancing from Small-Molecule Regulation to Nanotechnology-Enhanced Targeting Therapy. Ping Chen, et al. Theranostics. 2026;16(8). PMC12905823, F2
Possible Homo sapiens genes, matched automatically to the figure's text: FBXL4, FUNDC1, SRC, BNIP3, PGAM5, FKBP8, BCL2L13, PRKCD, ULK1

Caption: Mechanistic illustration of mitophagy through ubiquitin-independent pathways. Created in https://BioRender.com
